Uncharacterized protein yeaE (yeaE, PA0804)

Organism: Pseudomonas aeruginosa PAO1
General function: Involved in oxidoreductase activity
Specific function: Specific function unknown

Metabolites:
Hydrogen ion; NADP; NADPH; Pyruvaldehyde

Gene Ontology:
Function: catalytic activity; oxidoreductase activity
Process: metabolic process; oxidation reduction